Microbial Production Potential of Pantoea ananatis: From Amino Acids to Secondary Metabolites
Microbial Production Potential of Pantoea ananatis: From Amino Acids to Secondary Metabolites. Yoshihiro Usuda, et al. Microorganisms. 2022 Jun;10(6):1133. PMC9231021, F3

Biosynthetic pathway and regulation of L-cysteine in Pantoea ananatis AJ13355 []. Thin and thick dotted lines indicate transcription and protein regulation, respectively. Asterisk indicates CysB regulon.
